Disease: Chromosome 15q13.3 microdeletion syndrome
KEGG disease H01877
Category: Chromosomal abnormality

Chromosome 15q13.3 microdeletion syndrome causes a spectrum of cognitive disorders. The syndrome is caused by microdeletions in the 15q13.2q-13.3 region. This chromosomal region contains seven genes and is flanked by a breakpoint (BP) on each side. About 80% of patients with this syndrome have one or more neuropsychiatric diagnoses, including developmental disability/intellectual disability, autism spectrum disorder, speech problems, and attention deficit hyperactivity disorder (ADHD). The neuropsychiatric phenotypes of 15q13.3 microdeletion syndrome have been proposed to be caused by haploinsufficiency of CHRNA7, which is one of the seven genes.

Genes
CHRNA7 (cholinergic receptor nicotinic alpha 7 subunit)
KLF13 (KLF transcription factor 13)
TRPM1 (transient receptor potential cation channel subfamily M member 1)
FAN1 (FANCD2 and FANCI associated nuclease 1)

Classification
Human diseases in ICD-11 classification > 20 Developmental anomalies > Chromosomal anomalies, excluding gene mutations > LD44  Deletions of the autosomes

Comment
Other genes in the critical deleted region: MTMR10, MIR211, OTUD7A

Cross-references
ICD-11: LD44.F
MeSH: C567439
OMIM: 612001

References
Crutcher E et al. Assessment of Cognitive Outcome Measures in Teenagers with 15q13.3 Microdeletion Syndrome. J Autism Dev Disord 46:1455-63 (2016) doi:10.1007/s10803-015-2694-0
Tropeano M et al. Clinical utility gene card for: 15q13.3 microdeletion syndrome. Eur J Hum Genet 22:ejhg201488 (2014) doi:10.1038/ejhg.2014.88
